# PBX2
Organism: Homo sapiens
Identifier: P40425
Protein name: Pre-B-cell leukemia transcription factor 2

Regulation collected from pathway and interaction resources:
MLKL (Mixed lineage kinase domain-like protein) acts on PBX2 [PhosphoPoint, SPIKE; PMID 14667819, 16189514]
ATM (Serine-protein kinase ATM) acts on PBX2 [SPIKE; PMID 17525332]
PBXIP1 (Pre-B-cell leukemia transcription factor-interacting protein 1) inhibits PBX2 [SIGNOR; PMID 24488098]
RPS6KC1 (Inactive ribosomal protein S6 kinase delta-1) acts on PBX2 [HPRD, PhosphoPoint, SPIKE; PMID 14667819]
Signalling regulators without a cited paper, each activates PBX2: CDKL5 [Wang]; TRIB3 [PhosphoNetworks, Wang]
hsa-let-7c-5p targets the mRNA of PBX2 [miRTarBase; PMID 22964640]
Binding partners, no direction known: BAIAP2 [HPRD, SPIKE; PMID 14667819, 16713569]; BLOC1S1 [HPRD, SPIKE; PMID 14667819, 17145710]; CCDC88B [HPRD, SPIKE; PMID 14667819, 17145710]; COPS6 [HPRD, SPIKE; PMID 14667819, 16189514]; DCTN3 [HPRD, SPIKE; PMID 14667819, 16713569]; ELP1 [HPRD, InnateDB, SPIKE; PMID 14667819, 17145710]; HOXA9 [HPRD, InnateDB, SPIKE; PMID 10082572, 16189514]; MCRS1 [HPRD, SPIKE; PMID 14667819, 16189514]; MTREX [HPRD, SPIKE; PMID 14667819, 17145710]; NUP62 [HPRD, SPIKE; PMID 14667819, 16189514]; PBX1 [HPRD, SPIKE; PMID 9482739]; PKNOX1 [HINT, HPRD, IntAct, SPIKE; PMID 19559479, 33961781, 35914814, 9482739]; RIPPLY2 [HuRI, IntAct; PMID 32296183]; RPL4 [HPRD, SPIKE; PMID 14667819, 16189514]; SMYD3 [HPRD, SPIKE; PMID 14667819, 16189514]; ZDHHC7 [HPRD, SPIKE; PMID 14667819, 17145710]

Intercellular roles and location: intracellular